Olfr810 (MGI:MGI:3030644)
Organism: Mus musculus
Type: Gene Ontology causal activity model

Annotated activities:
- Or6c69b acts causally upstream of or within sensory perception of smell [sequence alignment: PMID 14611657]
- Or6c69b acts causally upstream of or within G protein-coupled receptor signaling pathway [sequence alignment: PMID 14611657]
- Or6c69b has olfactory receptor activity [sequence alignment: PMID 14611657]
Other statements:
- Or6c69b (located in membrane) [sequence alignment: PMID 14611657]